MNXR110730: R07018

Reaction: 1-naphthol = naphthalene-1,4-diol
Not balanced or not checked.
Compounds:
- 1-naphthol (MNXM4238; chebi:10319), C10H8O, charge 0, SMILES OC1=C2C=CC=CC2=CC=C1
- naphthalene-1,4-diol (MNXM6355; chebi:34063), C10H8O2, charge 0, SMILES OC1=CC=C(O)C2=CC=CC=C12

The same reaction in each source database:
- KEGG R07018: 1-Naphthol <=> 1,4-Dihydroxynaphthalene
- ModelSEED rxn04825 (R07018): 1-Naphthol = Naphthalene-1,4-diol
